OptFlux repository model iCyj826: C4 photosynthetic carbon assimilation cycle, NAD-ME type
Organism: an organism that the file does not name
2 reactions.
The model file names no subsystems; reactions are grouped by the subsystem or pathway that their identifiers have in BiGG, VMH, KEGG or MetaCyc, so a group may be only a fragment of its pathway.

1. L-alanine transport via diffusion (extracellular to periplasm) (rxn08104)
   L-Alanine [extracellular] <=> L-Alanine [periplasm]

2. L-aspartate transport via diffusion (extracellular to periplasm) (rxn08170)
   L-Aspartate [extracellular] <=> L-Aspartate [periplasm]